Organism: Homo sapiens
Source: HPA subcellular, main location

Members (10):
1. CCDC148, FOXM1, HMGA2, NCL, RSL24D1, SF3B3, TYW1, TYW1B, UBLCP1, ZZZ3

Category: Nucleoli;Nucleoli rim;Nucleoplasm